diaziquone (Homo sapiens): relations recorded in Comparative Toxicogenomics Database

diaziquone is used to produce hydrogen peroxide.
diaziquone reacts with diquat; paraquat.